Reactions with no subsystem in Corynebacterium striatum (part 7 of 7)
Subsystem of iCstr1197FB23 (BioModels MODEL2304270003), a genome-scale metabolic model of Corynebacterium striatum. It holds 966 reactions and 412 genes.

- 1 Acyl sn glycerol nC181d9 + H2O -> Glycerol + H+ + Octadecenoate (n-C18:1) in the default. Acylglycerol lipase  extracellular nC181d9, encoded by I6J27_02705.
- H2O + Triacylglycerol nC182d9d12 -> 1 2 Diacyl sn glycerol nC182d9d12 + H+ + Linoleic acid (all cis C18:2) n-6 in the default. Triacylglycerol lipase  extracellular nC181d9d12, encoded by I6J27_02705.
- 1 2 Diacyl sn glycerol nC182d9d12 + H2O -> 1 Acyl sn glycerol nC182d9d12 + H+ + Linoleic acid (all cis C18:2) n-6 in the default. Diacyl sn glycerol lipase  extracellular nC181d9d12, encoded by I6J27_02705.
- 1 Acyl sn glycerol nC182d9d12 + H2O -> Glycerol + H+ + Linoleic acid (all cis C18:2) n-6 in the default. Acylglycerol lipase  extracellular nC181d9d12, encoded by I6J27_02705.
- 3 H+ (h_p) + D-tartrate (tartr__D_p) -> 3 H+ (h_c) + D-tartrate (tartr__D_c) in the default. D-tartrate transport via proton symport (3 H) (periplasm), encoded by I6J27_09265. MetaNetX MNXR104725.
- ATP + H2O + Taurine -> ADP + H+ + Phosphate + Taurine in the default. Taurine transport via ABC system (EC 3.6.3.36), encoded by I6J27_03790. Rhea 14613, 14614; MetaNetX MNXR104732.
- Thiocyanate (tcynt_e) <-> Thiocyanate (tcynt_p) in the default. Thiocyanate transport via diffusion (extracellular to periplasm), no gene assigned. MetaNetX MNXR104749.
- ATP + H2O + Thiamin -> ADP + H+ + Phosphate + Thiamin in the default. Thiamine transport via ABC system, encoded by I6J27_00495 and I6J27_00500. MetaNetX MNXR138862.
- ATP + Thiamin -> AMP + H+ + Thiamine diphosphate in the default. Thiamine diphosphokinase (EC 2.7.6.2), encoded by I6J27_09215. MetaNetX MNXR138867.
- L-Allo-threonine -> Acetaldehyde + Glycine in the default. L-allo-Threonine Aldolase, no gene assigned.
- ATP + H2O + L-Threonine -> ADP + H+ + Phosphate + L-Threonine in the default. L-threonine transport via ABC system, encoded by I6J27_08995 or I6J27_08990. MetaNetX MNXR104849.
- H+ (h_e) + L-Threonine (thr__L_e) -> H+ (h_c) + L-Threonine (thr__L_c) in the default. L threonine reversible transport via proton symport, encoded by I6J27_05135. Rhea 28883, 28884; MetaNetX MNXR104850.
- Thymine (thym_e) <-> Thymine (thym_c) in the default. Thymine reversible transport via facilated diffusion, no gene assigned. MetaNetX MNXR104853.
- ATP + Thymidine -> ADP + DTMP + H+ in the default. Thymidine kinase (ATP:thymidine), no gene assigned.
- ATP + H2O + Trehalose -> ADP + H+ + Phosphate + Trehalose in the default. Trehalose  transport via ABC system, encoded by I6J27_13210 and I6J27_13205. MetaNetX MNXR104930.
- Phosphoenolpyruvate + Trehalose -> Pyruvate + Alpha,alpha'-Trehalose 6-phosphate in the default. Trehalose transport via PEP:Pyr PTS (EC 2.7.1.69), encoded by (I6J27_08280 and I6J27_08295) or (I6J27_08280 and I6J27_08295 and I6J27_00340). MetaNetX MNXR104931.
- Trehalose (tre_e) <-> Trehalose (tre_p) in the default. Trehalose transport via diffusion (extracellular to periplasm), no gene assigned. Rhea 17629, 17630; MetaNetX MNXR104933.
- H2O + Trehalose -> 2 D-Glucose in the default. Alpha,alpha-trehalase (periplasm) (EC 3.2.1.28), no gene assigned. Rhea 20868, 20869; KEGG R00010, R06103; MetaNetX MNXR95163.
- ATP + H2O + L-Tryptophan -> ADP + H+ + Phosphate + L-Tryptophan in the default. TRPabc, encoded by I6J27_08995 or I6J27_08990.
- H+ (h_e) + Thiosulfate (tsul_e) -> H+ (h_c) + Thiosulfate (tsul_c) in the default. Thiosulfate permease, encoded by I6J27_11210.
- ATP + H2O + Thiosulfate -> ADP + H+ + Phosphate + Thiosulfate in the default. Thiosulfate transport via ABC system (EC 3.6.3.25), encoded by I6J27_02800 or I6J27_03790. Rhea 29871, 29872; MetaNetX MNXR104964.
- Tetradecenoate (n-C14:1) (ttdcea_e) -> Tetradecenoate (n-C14:1) (ttdcea_p) in the default. Tetradecenoate transport via facilitated irreversible diffusion (extracellular to periplasm), no gene assigned. MetaNetX MNXR99096.
- ATP + CoA + H+ + Tetradecenoate (n-C14:1) + 3 H+ -> AMP + Diphosphate + Tetradecenoyl-CoA (n-C14:1CoA) in the default. Fatty-acid-CoA ligase (tetradecenoate transport via vectoral Co-A coupling), encoded by I6J27_01040 or I6J27_01055. MetaNetX MNXR99149.
- Tetradecenoyl-CoA (n-C14:1CoA) <-> Trans-Tetradec-2-enoyl-CoA + 4 H+ in the default. 3-cis-2-trans-enoyl-CoA isomerase (EC 5.3.3.8), encoded by I6J27_03705. MetaNetX MNXR96940.
- H2O + Tetradecenoyl-CoA (n-C14:1CoA) -> CoA + 5 H+ + Tetradecenoate (n-C14:1) in the default. Fatty-acid-CoA thioesterase (tetradecenoate), encoded by I6J27_08755. MetaNetX MNXR99130.
- 2-Acyl-sn-glycero-3-phosphoethanolamine (n-C14:1) + ATP + Tetradecenoate (n-C14:1) -> AMP + Phosphatidylethanolamine (ditetradec-7-enoyl, n-C14:1) + Diphosphate in the default. 2-acyl-glycerophospho-ethanolamine acyltransferase (n-C14:1), no gene assigned. MetaNetX MNXR94759.
- ATP + H2O + Phosphatidylethanolamine (ditetradec-7-enoyl, n-C14:1) -> ADP + H+ + Phosphatidylethanolamine (ditetradec-7-enoyl, n-C14:1) + Phosphate in the default. Phosphatidylethanolamine transport via ABC system (n-C14:1, periplasm), encoded by I6J27_09280 or I6J27_06510. MetaNetX MNXR102443.
- H2O + Phosphatidylethanolamine (ditetradec-7-enoyl, n-C14:1) -> 2-Acyl-sn-glycero-3-phosphoethanolamine (n-C14:1) + H+ + Tetradecenoate (n-C14:1) in the default. Phospholipase A1 (phosphatidylethanolamine, n-C14:1) (periplasm), no gene assigned. MetaNetX MNXR102976.
- 2-Acyl-sn-glycero-3-phosphoethanolamine (n-C14:1) (2agpe141_p) -> 2-Acyl-sn-glycero-3-phosphoethanolamine (n-C14:1) (2agpe141_c) in the default. 2-Acyl-sn-glycero-3-phosphoethanolamine (n-C14:1) transporter via facilitated diffusion (periplasm), no gene assigned. MetaNetX MNXR94752.
- ATP + H2O + L-Tyrosine -> ADP + H+ + Phosphate + L-Tyrosine in the default. TYRabc, encoded by I6J27_08995 or I6J27_08990.
- L-Tyrosine (tyr__L_e) <-> L-Tyrosine (tyr__L_p) in the default. L-tyrosine transport via diffusion (extracellular to periplasm), no gene assigned. MetaNetX MNXR105002.
- H+ (h_p) + L-Tyrosine (tyr__L_p) -> H+ (h_c) + L-Tyrosine (tyr__L_c) in the default. L-tyrosine reversible transport via proton symport (periplasm), encoded by I6J27_12770. Rhea 28875, 28876; MetaNetX MNXR105003.
- Meso-2,6-Diaminoheptanedioate + ATP + UDP-N-acetylmuramoyl-L-alanyl-D-glutamate -> ADP + H+ + Phosphate + UDP-N-acetylmuramoyl-L-alanyl-D-gamma-glutamyl-meso-2,6-diaminopimelate in the default. UDP-N-acetylmuramoyl-L-alanyl-D-glutamyl-meso-2,6-diaminopimelate synthetase (EC 6.3.2.13), encoded by I6J27_07340. MetaNetX MNXR105013.
- H+ (h_e) + Uracil (ura_e) -> H+ (h_c) + Uracil (ura_c) in the default. Uracil transport in via proton symport, encoded by I6J27_08275. Rhea 29239, 29240; MetaNetX MNXR105148.
- H+ (h_e) + Urea (urea_e) -> H+ (h_c) + Urea (urea_c) in the default. Urea transport via facilitate diffusion, no gene assigned.
- ATP + H2O + L-Valine -> ADP + H+ + Phosphate + L-Valine in the default. L-valine transport via ABC system, encoded by I6J27_08995 or I6J27_08990. Rhea 29803, 29804; MetaNetX MNXR105187.
- H+ (h_p) + L-Valine (val__L_c) -> H+ (h_c) + L-Valine (val__L_p) in the default. L-valine transport out via proton antiport (periplasm), no gene assigned.
- ATP + H2O + L-Valine -> ADP + H+ + Phosphate + L-Valine in the default. L-valine transport via ABC system (periplasm), encoded by I6J27_08220. Rhea 29803, 29804; MetaNetX MNXR105187.
- H+ (h_e) + L-Valine (val__L_e) -> H+ (h_c) + L-Valine (val__L_c) in the default. L valine reversible transport via proton symport, encoded by I6J27_12760 or I6J27_03370 or I6J27_06500 or (I6J27_03365 and I6J27_03370). MetaNetX MNXR105188.
- 3-Hydroxypentoyl-CoA <-> H2O + Pent-2-enoyl-CoA in the default. 3-hydroxyacyl-CoA dehydratase (3-hydroxypentanoyl-CoA), encoded by I6J27_03695 or I6J27_03705. MetaNetX MNXR105198.
- ATP + H2O + D-Xylose -> ADP + H+ + Phosphate + D-Xylose in the default. D-xylose transport via ABC system, encoded by I6J27_05685 and I6J27_05805. Rhea 29899; MetaNetX MNXR105268.
- D-Xylose (xyl__D_e) <-> D-Xylose (xyl__D_c) in the default. D xylose reversible transport, no gene assigned. MetaNetX MNXR105270.
- ATP + H2O + Zinc -> ADP + H+ + Phosphate + Zinc in the default. Zinc transport via ABC system (EC 3.6.3.5), encoded by I6J27_10225 or I6J27_00775 or I6J27_00895 or I6J27_03940. Rhea 29795, 29796; MetaNetX MNXR105281.
- 2-Oxobutanoate + Hydroxy ethyl Thiamin diphosphate -> (S)-2-Aceto-2-hydroxybutanoate + Thiamine diphosphate + 2 H+ in the default. Isoleucine biosynthesi step i, encoded by I6J27_12730. MetaNetX MNXR105294.
- L-Aspartate (asp__L_e) + Sodium (na1_e) -> L-Aspartate (asp__L_c) + Sodium (na1_c) in the default. Major Facilitator(MFS) TCDB:2.A.18.6.3, encoded by I6J27_12410. MetaNetX MNXR96086.
- Zinc (zn2_e) -> Zinc (zn2_c) in the default. Cation Diffusion Facilitator (Cdf) Tcdb:2.A.4.2.3, encoded by I6J27_11170.
- 3 hydroxydecanoic acid + ATP + CoA -> (R)-Hydroxydecanoyl-CoA + AMP + Diphosphate in the default. R 3 Hydroxyacid Acyl CoA Synthetase  C100, no gene assigned.
- (R)-Hydroxydecanoyl-CoA + H2O -> 3 hydroxydecanoic acid + CoA + H+ in the default. R hydroxy acyl CoA thioesterase  C100, encoded by I6J27_08755.
- 3 Hydroxy 4Z decenic acid + ATP + CoA -> 3 Hydroxy 4Z decenoyl CoA + AMP + Diphosphate in the default. R 3 Hydroxyacid Acyl CoA Synthetase  C101, no gene assigned.
- 3 Hydroxy 4Z decenoyl CoA + H2O -> 3 Hydroxy 4Z decenic acid + CoA + H+ in the default. R hydroxy phenyl acyl CoA thioesterase  C101, encoded by I6J27_08755.
- 3 Hydroxydodecanoic acid + ATP + CoA -> (R)-3-Hydroxydodecanoyl-CoA + AMP + Diphosphate in the default. R 3 Hydroxyacid Acyl CoA Synthetase  C120, no gene assigned.
- (R)-3-Hydroxydodecanoyl-CoA + H2O -> 3 Hydroxydodecanoic acid + CoA + H+ in the default. R hydroxy acyl CoA thioesterase  C120, encoded by I6J27_08755.
- 3 Hydroxydodecanoic 5 en acid + ATP + CoA -> (R)-Hydroxydodecanoyl-5-en-CoA + AMP + Diphosphate + H+ in the default. R 3 Hydroxyacid Acyl CoA Synthetase  C121, no gene assigned.
- (R)-Hydroxydodecanoyl-5-en-CoA + H2O -> 3 Hydroxydodecanoic 5 en acid + CoA in the default. R hydroxy acyl CoA thioesterase  C121, encoded by I6J27_08755.
- 3 Hydroxydodecanoic 6 en acid + ATP + CoA -> 3 hydroxy 6Z dodedecenyl CoA + AMP + Diphosphate in the default. R 3 Hydroxyacid Acyl CoA Synthetase  C121d6, no gene assigned.
- 3 hydroxy 6Z dodedecenyl CoA + H2O -> 3 Hydroxydodecanoic 6 en acid + CoA + H+ in the default. R hydroxy acyl CoA thioesterase  C121d6, encoded by I6J27_08755.
- 3 Hydroxytetradecanoic acid + ATP + CoA -> (R)-3-hydroxytetradecanoyl-coa + AMP + Diphosphate in the default. R 3 Hydroxyacid Acyl CoA Synthetase  C140, no gene assigned.
- (R)-3-hydroxytetradecanoyl-coa + H2O -> 3 Hydroxytetradecanoic acid + CoA + H+ in the default. R hydroxy acyl CoA thioesterase  C140, encoded by I6J27_08755.
- 3 hydroxy cis myristol 7 en + ATP + CoA -> (R)-3-hydroxy-cis-myristol-7-eoyl-CoA + AMP + Diphosphate in the default. R 3 Hydroxyacid Acyl CoA Synthetase  C141, no gene assigned.
- (R)-3-hydroxy-cis-myristol-7-eoyl-CoA + H2O -> 3 hydroxy cis myristol 7 en + CoA + H+ in the default. R hydroxy acyl CoA thioesterase  C141, encoded by I6J27_08755.
- 3 hydroxy 5Z tetradecenic acid + ATP + CoA -> 3 hydroxy 5Z tetradecenyl CoA + AMP + Diphosphate in the default. R 3 Hydroxyacid Acyl CoA Synthetase  C141, no gene assigned.
- 3 hydroxy 5Z tetradecenyl CoA + H2O -> 3 hydroxy 5Z tetradecenic acid + CoA + H+ in the default. R hydroxy acyl CoA thioesterase  C141, encoded by I6J27_08755.
- 3 hydroxy 5Z 8Z tetradecedienic acid + ATP + CoA -> 3 hydroxy 5Z 8Z tetradecedienyl CoA + AMP + Diphosphate in the default. R 3 Hydroxyacid Acyl CoA Synthetase  C142, no gene assigned.
- 3 hydroxy 5Z 8Z tetradecedienyl CoA + H2O -> 3 hydroxy 5Z 8Z tetradecedienic acid + CoA + H+ in the default. R hydroxy acyl CoA thioesterase  C142, encoded by I6J27_08755.
- 3 Hydroxyhexadecanoic acid + ATP + CoA -> 3 Hydroxyhexadecanoyl CoA + AMP + Diphosphate in the default. R 3 Hydroxyacid Acyl CoA Synthetase  C160, no gene assigned.
- 3 Hydroxyhexadecanoyl CoA + H2O -> 3 Hydroxyhexadecanoic acid + CoA + H+ in the default. R hydroxy acyl CoA thioesterase  C160, encoded by I6J27_08755.
- 3 Hydroxypentanoic acid + ATP + CoA -> 3 Hydroxpypentoyl CoA + AMP + Diphosphate in the default. R 3 Hydroxyacid Acyl CoA Synthetase  C50, no gene assigned.
- 3 Hydroxpypentoyl CoA + H2O -> 3 Hydroxypentanoic acid + CoA + H+ in the default. R hydroxy acyl CoA thioesterase  C50, encoded by I6J27_08755.
- 3 hydroxyhexanoic acid + ATP + CoA -> (R)-Hydroxyhexanoyl-CoA + AMP + Diphosphate in the default. R 3 Hydroxyacid Acyl CoA Synthetase  C60, no gene assigned.
- (R)-Hydroxyhexanoyl-CoA + H2O -> 3 hydroxyhexanoic acid + CoA + H+ in the default. R hydroxy acyl CoA thioesterase  C60, encoded by I6J27_08755.
- 3 hydroxyheptanoic acid + ATP + CoA -> 3 Hydroxyheptanoyl CoA + AMP + Diphosphate in the default. R 3 Hydroxyacid Acyl CoA Synthetase  C70, no gene assigned.
- 3 Hydroxyheptanoyl CoA + H2O -> 3 hydroxyheptanoic acid + CoA + H+ in the default. R hydroxy acyl CoA thioesterase  C70, encoded by I6J27_08755.
- 3 hydroxyoctanoic acid + ATP + CoA -> (R)-Hydroxyoctanoyl-CoA + AMP + Diphosphate in the default. R 3 Hydroxyacid Acyl CoA Synthetase  C80, no gene assigned.
- (R)-Hydroxyoctanoyl-CoA + H2O -> 3 hydroxyoctanoic acid + CoA + H+ in the default. R hydroxy acyl CoA thioesterase  C80, encoded by I6J27_08755.
- 3 hydroxynonanoic acid + ATP + CoA -> 3 Hydroxynonanoyl CoA + AMP + Diphosphate in the default. R 3 Hydroxyacid Acyl CoA Synthetase  C90, no gene assigned.
- 3 Hydroxynonanoyl CoA + H2O -> 3 hydroxynonanoic acid + CoA + H+ in the default. R hydroxy acyl CoA thioesterase  C90, encoded by I6J27_08755.
- 3 Hydroxy 10 phenyldecanoic acid + ATP + CoA -> 3 Hydroxyphenyldecanoyl CoA + AMP + Diphosphate in the default. R 3 Hydroxyacid Acyl CoA Synthetase  Phenyl C100, no gene assigned.
- 3 Hydroxyphenyldecanoyl CoA + H2O -> 3 Hydroxy 10 phenyldecanoic acid + CoA + H+ in the default. R hydroxy phenyl acyl CoA thioesterase  Phenyl C100, encoded by I6J27_08755.
- 3 Hydroxyphenylbutanoic acid + ATP + CoA -> 3 Hydroxyphenylbutanoyl CoA + AMP + Diphosphate in the default. R 3 Hydroxyacid Acyl CoA Synthetase  Phenyl C40, no gene assigned.
- 3 Hydroxyphenylbutanoyl CoA + H2O -> 3 Hydroxyphenylbutanoic acid + CoA + H+ in the default. R hydroxy phenyl acyl CoA thioesterase  Phenyl C40, encoded by I6J27_08755.
- 3 Hydroxy 5 phenylpentanoic acic + ATP + CoA -> 3 Hydroxyphenylpentanoyl CoA + AMP + Diphosphate in the default. R 3 Hydroxyacid Acyl CoA Synthetase  Phenyl C50, no gene assigned.
- 3 Hydroxyphenylpentanoyl CoA + H2O -> 3 Hydroxy 5 phenylpentanoic acic + CoA + H+ in the default. R hydroxy phenyl acyl CoA thioesterase  Phenyl C50, encoded by I6J27_08755.
- 3 Hydroxy 6 phenylhexanoic acid + ATP + CoA -> 3 Hydroxyphenylhexanoyl CoA + AMP + Diphosphate in the default. R 3 Hydroxyacid Acyl CoA Synthetase  Phenyl C60, no gene assigned.
- 3 Hydroxyphenylhexanoyl CoA + H2O -> 3 Hydroxy 6 phenylhexanoic acid + CoA + H+ in the default. R hydroxy phenyl acyl CoA thioesterase  Phenyl C60, encoded by I6J27_08755.
- 3 Hydroxy 7 phenylheptanoic acid + ATP + CoA -> 3 Hydroxyphenylheptanoyl CoA + AMP + Diphosphate in the default. R 3 Hydroxyacid Acyl CoA Synthetase  Phenyl C70, no gene assigned.
- 3 Hydroxyphenylheptanoyl CoA + H2O -> 3 Hydroxy 7 phenylheptanoic acid + CoA + H+ in the default. R hydroxy phenyl acyl CoA thioesterase  Phenyl C70, encoded by I6J27_08755.
- 3 Hydroxy 8 phenyloctanoic acid + ATP + CoA -> 3 Hydroxyphenyloctanoyl CoA + AMP + Diphosphate in the default. R 3 Hydroxyacid Acyl CoA Synthetase  Phenyl C80, no gene assigned.
- 3 Hydroxyphenyloctanoyl CoA + H2O -> 3 Hydroxy 8 phenyloctanoic acid + CoA + H+ in the default. R hydroxy phenyl acyl CoA thioesterase  Phenyl C80, encoded by I6J27_08755.
- 3 Hydroxy 9 phenylnonanoic acid + ATP + CoA -> 3 Hydroxyphenylnonanoyl CoA + AMP + Diphosphate in the default. R 3 Hydroxyacid Acyl CoA Synthetase  Phenyl C90, no gene assigned.
- 3 Hydroxyphenylnonanoyl CoA + H2O -> 3 Hydroxy 9 phenylnonanoic acid + CoA + H+ in the default. R hydroxy phenyl acyl CoA thioesterase  Phenyl C90, encoded by I6J27_08755.
- 3 Hydroxy 4 acetylthiobutanoic acid + ATP + CoA -> 3 Hydroxy 4 acetylthiobutanyl CoA + AMP + Diphosphate in the default. R 3 Hydroxyacid Acyl CoA Synthetase  Acetylthio C40, no gene assigned.
- 3 Hydroxy 4 acetylthiobutanyl CoA + H2O -> 3 Hydroxy 4 acetylthiobutanoic acid + CoA + H+ in the default. R hydroxy acetylthio acyl CoA thioesterase  Acetylthio C40, encoded by I6J27_08755.
- 3 Hydroxy 6acetylthiohexanoic acid + ATP + CoA -> 3 Hydroxy 6 acetylthiohexanoyl CoA + AMP + Diphosphate in the default. R 3 Hydroxyacid Acyl CoA Synthetase  Acetylthio C60, no gene assigned.
- 3 Hydroxy 6 acetylthiohexanoyl CoA + H2O -> 3 Hydroxy 6acetylthiohexanoic acid + CoA + H+ in the default. R hydroxy acetylthio acyl CoA thioesterase  Acetylthio C60, encoded by I6J27_08755.
- ATP + H2O + (2R,4S)-2-methyl-2,3,3,4-tetrahydroxytetrahydrofuran -> ADP + H+ + (2R,4S)-2-methyl-2,3,3,4-tetrahydroxytetrahydrofuran + Phosphate in the default. Autoinducer-2 ABC transporter, encoded by I6J27_11735.
- (2R,4S)-2-methyl-2,3,3,4-tetrahydroxytetrahydrofuran (mththf_c) -> (2R,4S)-2-methyl-2,3,3,4-tetrahydroxytetrahydrofuran (mththf_p) in the default. Quorum signal AI-2 exporter, encoded by I6J27_11300.
- L-Arabinose + H+ + NADPH -> L-Arabinitol + NADP+ in the default. Arabinose reductase (EC 1.1.1.2, 1.1.1.21), encoded by I6J27_12160. MetaNetX MNXR95911.
- L-Arabinose (arab__L_p) + H+ (h_p) -> L-Arabinose (arab__L_c) + H+ (h_c) in the default. L-arabinose transport via proton symport (periplasm), no gene assigned. MetaNetX MNXR95936.
- L-Arabinose (arab__L_c) + H+ (h_p) -> L-Arabinose (arab__L_p) + H+ (h_c) in the default. L-arabinose transport via proton antiport (periplasm), encoded by I6J27_13420 or I6J27_01780. MetaNetX MNXR95937.
- Arsenate (aso4_p) + H+ (h_p) -> Arsenate (aso4_c) + H+ (h_c) in the default. Arsenate reversible transport via symport (periplasm), no gene assigned. MetaNetX MNXR96074.
- Arsenate (aso4_c) + Sodium (na1_p) -> Arsenate (aso4_p) + Sodium (na1_c) in the default. Arsenate transporter via sodium antiport (periplasm), encoded by I6J27_06240. MetaNetX MNXR96075.
- CDP-1,2-ditetradecanoylglycerol + H2O -> CMP + 2 H+ + 1,2-ditetradecanoyl-sn-glycerol 3-phosphate in the default. CDP-Diacylglycerol pyrophostatase (n-C14:0) (EC 3.6.1.26), no gene assigned. MetaNetX MNXR96501.
- CTP + H+ + 1,2-ditetradecanoyl-sn-glycerol 3-phosphate -> CDP-1,2-ditetradecanoylglycerol + Diphosphate in the default. CDP-diacylglycerol synthetase (n-C14:0) (EC 2.7.7.41), encoded by I6J27_08045. MetaNetX MNXR97155.
- Cdp diacylglycerol (C16:0, C19:0) + H2O -> CMP + H+ + 1,2-sn-glycerol 3-phosphate in the default. CDP-Diacylglycerol pyrophostatase (C16:0, C19:0), no gene assigned. MetaNetX MNXR96504.
- CTP + 1,2-sn-glycerol 3-phosphate -> Cdp diacylglycerol (C16:0, C19:0) + Diphosphate in the default. CDP-diacylglycerol synthetase (C16:0, C19:0), encoded by I6J27_07905. MetaNetX MNXR97158.
- CDP-1,2-dioctadecanoylglycerol + H2O -> CMP + 2 H+ + 1,2-dioctadecanoyl-sn-glycerol 3-phosphate in the default. CDP-Diacylglycerol pyrophostatase (n-C18:0) (EC 3.6.1.26), no gene assigned. MetaNetX MNXR96506.
- CTP + H+ + 1,2-dioctadecanoyl-sn-glycerol 3-phosphate -> CDP-1,2-dioctadecanoylglycerol + Diphosphate in the default. CDP-diacylglycerol synthetase (n-C18:0) (EC 2.7.7.41), encoded by I6J27_08045. MetaNetX MNXR97160.
- CDP-1,2-dioctadec-11-enoylglycerol + H2O -> CMP + H+ + 1,2-dioctadec-11-enoyl-sn-glycerol 3-phosphate in the default. CDP-Diacylglycerol pyrophostatase (n-C18:1) (EC 3.6.1.26), no gene assigned. MetaNetX MNXR96507.
- CTP + 1,2-dioctadec-11-enoyl-sn-glycerol 3-phosphate -> CDP-1,2-dioctadec-11-enoylglycerol + Diphosphate in the default. CDP-diacylglycerol synthetase (n-C18:1) (EC 2.7.7.41), encoded by I6J27_08045. MetaNetX MNXR97161.
- Cdp diacylglycerol (C19:0, C19:0) + H2O -> CMP + 1,2-sn-glycerol 3-phosphate in the default. CDAPPA190, no gene assigned. MetaNetX MNXR96508.
- CTP + 1,2-sn-glycerol 3-phosphate -> Cdp diacylglycerol (C19:0, C19:0) + Diphosphate + H+ in the default. DASYN190190, encoded by I6J27_07905. MetaNetX MNXR97167.
- ATP + Choline + H2O -> ADP + Choline + H+ + Phosphate in the default. Choline transport via ABC system, encoded by I6J27_04615 or (I6J27_04615 and I6J27_04620 and I6J27_04625 and I6J27_04630). Rhea 38715, 38716; MetaNetX MNXR96691.
- ATP + Choline + H2O -> ADP + Choline + H+ + Phosphate in the default. T00114b, encoded by I6J27_04615 and I6J27_04620 and I6J27_04625 and I6J27_04630.
- Choline (chol_e) + H+ (h_e) -> Choline (chol_c) + H+ (h_c) in the default. Choline transport via proton symport, encoded by I6J27_02590. Rhea 28843, 28844; MetaNetX MNXR96692.
- Choline (chol_c) + H+ (h_p) -> Choline (chol_p) + H+ (h_c) in the default. Choline transport via proton antiport (periplasm), no gene assigned.
- ATP + Choline + H2O -> ADP + Choline + H+ + Phosphate in the default. Choline transport via ABC system (periplasm), encoded by I6J27_08570. Rhea 38715, 38716; MetaNetX MNXR96691.
- Choline (chol_p) + H+ (h_p) -> Choline (chol_c) + H+ (h_c) in the default. Choline transport via proton symport (periplasm), encoded by I6J27_02590. Rhea 28843, 28844; MetaNetX MNXR96692.
- ATP + Chromate + H2O -> ADP + Chromate + H+ + Phosphate in the default. Chromate transport via ABC system (periplasm), encoded by I6J27_01835 or I6J27_03790. MetaNetX MNXR96912.
- Chromate (cro4_c) + H+ (h_p) -> Chromate (cro4_p) + H+ (h_c) in the default. Chromate transport out via proton antiport (cytoplasm to periplasm), encoded by I6J27_05820. MetaNetX MNXR96913.
- D Arabinose (arab__D_p) + H+ (h_p) -> D Arabinose (arab__D_c) + H+ (h_c) in the default. D-arabinose transport via proton symport (periplasm), no gene assigned. MetaNetX MNXR97148.
- D Arabinose (arab__D_c) + H+ (h_p) -> D Arabinose (arab__D_p) + H+ (h_c) in the default. D-arabinose transport via proton antiport (periplasm), encoded by I6J27_13420 or I6J27_01780. MetaNetX MNXR97149.
- 3-Oxooctadecanoyl-CoA + H+ + NADH <-> (S)-3-Hydroxyoctadecanoyl-CoA + NAD+ in the default. 3-hydroxyacyl-CoA dehydrogenase (3-oxooctadecanoyl-CoA), peroxisomal (EC 1.1.1.35), encoded by I6J27_03690. MetaNetX MNXR100549.
- (S)-3-Hydroxyoctadecanoyl-CoA + NAD+ -> 3-Oxooctadecanoyl-CoA + H+ + NADH in the default. 3-hydroxyacyl-CoA dehydrogenase (3-oxooctadecanoyl-CoA) (EC 1.1.1.35), encoded by I6J27_03695. MetaNetX MNXR100549.
- ATP + H2O + Mercury charged 2 -> ADP + H+ + Mercury charged 2 + Phosphate in the default. Mercury (Hg+2) ABC transporter (periplasm), encoded by I6J27_03535. MetaNetX MNXR100623.
- Mercury charged 2 (hg2_p) -> Mercury charged 2 (hg2_c) in the default. Mercury  Hg2  transport via diffusion  periplasm to cytoplasm, no gene assigned.
- H+ (h_p) + Mercury charged 2 (hg2_c) -> H+ (h_c) + Mercury charged 2 (hg2_p) in the default. Mercury (Hg+2) transport out via proton antiport (periplasm), encoded by I6J27_11290. MetaNetX MNXR100624.
- H+ (h_p) + L-Homoserine (hom__L_c) -> H+ (h_c) + L-Homoserine (hom__L_p) in the default. L-homoserineserine efflux via proton symport, encoded by I6J27_13760. Rhea 29003, 29004; MetaNetX MNXR100676.
- H+ (h_p) + L-Homoserine (hom__L_p) -> H+ (h_c) + L-Homoserine (hom__L_c) in the default. L homoserine via proton symport, no gene assigned.
- H+ (h_p) + Manganese (mn2_c) -> H+ (h_c) + Manganese (mn2_p) in the default. Manganese (Mn+2) transport out via proton antiport (periplasm), encoded by I6J27_11290. MetaNetX MNXR101669.
- ATP + H2O + Manganese -> ADP + H+ + Manganese + Phosphate in the default. Manganese Mn2 transport via ABC system periplasm (EC 3.6.3.35), encoded by I6J27_00775 or I6J27_05100 or (I6J27_10215 and I6J27_10225) or (I6J27_10225 and I6J27_10230) or (I6J27_00775 and I6J27_00780). Rhea 17365, 17366; MetaNetX MNXR101680.
- ATP + H2O + Manganese -> ADP + H+ + Manganese + Phosphate in the default. T0034b (EC 3.6.3.35), encoded by I6J27_05105 and I6J27_05095.
- ATP + H2O + Manganese -> ADP + H+ + Manganese + Phosphate in the default. Manganese transport via ABC system (EC 3.6.3.35), encoded by I6J27_09075 or I6J27_10225 or I6J27_10230 or (I6J27_10225 and I6J27_00770) or (I6J27_10230 and I6J27_00775). Rhea 17365, 17366; MetaNetX MNXR101680.
- 2 H+ (h_e) + Manganese (mn2_c) -> 2 H+ (h_c) + Manganese (mn2_e) in the default. Mn2t, encoded by I6J27_10425.
- H+ (h_e) + Manganese (mn2_e) -> H+ (h_c) + Manganese (mn2_c) in the default. Manganese transport in via proton symport, encoded by I6J27_10425. Rhea 29007, 29008; MetaNetX MNXR101681.
- H+ (h_p) + Manganese (mn2_p) -> H+ (h_c) + Manganese (mn2_c) in the default. Manganese (Mn+2) transport in via proton symport (periplasm), encoded by I6J27_10225 and I6J27_10230. Rhea 29007, 29008; MetaNetX MNXR101681.
- ATP + H2O + Molybdate -> ADP + H+ + Molybdate + Phosphate in the default. Molybdate transport via ABC system (EC 3.6.3.29), encoded by I6J27_00970 or I6J27_02800 or (I6J27_10780 and I6J27_10785 and I6J27_01020). Rhea 22020, 22021; MetaNetX MNXR101689.
- ATP + H2O + Molybdate -> ADP + H+ + Molybdate + Phosphate in the default. T06232b (EC 3.6.3.29), encoded by I6J27_10780 and I6J27_10785 and I6J27_01020.
- Fe2+ + Staphyloferrin A <-> Iron bound extracellular staphyloferrin A + 2 H+ in the default. Staphyloferrin A Mediated Iron Acquisition, encoded by I6J27_13440.
- ATP + H2O + Iron bound extracellular staphyloferrin A + H+ -> ADP + Fe2+ + Phosphate + Staphyloferrin A in the default. Siderophore Mediated Iron Acquisition: Staphyloferrin B transport via ABC, encoded by I6J27_13440.
- ATP + H2O + Staphyloferrin A -> ADP + H+ + Phosphate + Staphyloferrin A in the default. Siderophore Mediated Iron Acquisition: Staphyloferrin A export, encoded by I6J27_13440.
- H+ (h_p) + Toluene (tol_c) -> H+ (h_c) + Toluene (tol_p) in the default. Toluene  transport out via proton antiport  cytosolperiplasm, encoded by I6J27_04760.
- Toluene (tol_p) -> Toluene (tol_c) in the default. Toluene transport via diffusion, no gene assigned. MetaNetX MNXR104917.